EC 1.14.14.91, trans-cinnamate 4-monooxygenase (SABIO-RK enzyme)
Other names: trans-cinnamate,NADPH:oxygen oxidoreductase (4-hydroxylating); cinnamic acid 4-hydroxylase; oxygenase, cinnamate 4-mono-; CA4H; cytochrome P450 cinnamate 4-hydroxylase; cinnamate 4-hydroxylase; cinnamate 4-monooxygenase; cinnamate hydroxylase; cinnamic 4-hydroxylase; cinnamic acid 4-monooxygenase; cinnamic acid p-hydroxylase; hydroxylase, cinnamate 4-; t-cinnamic acid hydroxylase; trans-cinnamate 4-hydroxylase; trans-cinnamic acid 4-hydroxylase
Class: Oxidoreductases > Acting on paired donors with incorporation of molecular oxygen > With reduced flavin or flavoprotein as one donor, and incorporation of one atom of oxygen

Reactions measured:
- H+ + NADPH + O2 + trans-Cinnamate <-> H2O + NADP+ + 4-Coumarate
- H+ + NADPH + O2 + trans-Cinnamate <-> H2O + NADP+ + 2-Hydroxycinnamate
- H+ + NADPH + O2 + 2-Fluoro-trans-cinnamate <-> H2O + NADP+ + 2-Fluoro-4-hydroxycinnamate
- H+ + NADPH + O2 + 2-Chloro-trans-cinnamate <-> H2O + NADP+ + 2-Chloro-4-hydroxycinnamate
- H+ + NADPH + O2 + 3-Hydroxycinnamate <-> H2O + NADP+ + Caffeate
- H+ + NADPH + O2 + 2-Methylcinnamate <-> H2O + NADP+ + 2-Methyl-4-hydroxycinnamate
- H+ + NADPH + O2 + 2-Ethoxycinnamate <-> H2O + NADP+ + 2-Ethoxy-4-hydroxycinnamate
- H+ + NADPH + O2 + 2-Methoxycinnamate <-> H2O + NADP+ + 2-Methoxy-4-hydroxycinnamate
- H+ + NADPH + O2 + 2-Nitrocinnamate <-> H2O + NADP+ + 2-Nitro-4-hydroxycinnamate
- H+ + NADPH + O2 + 2-Naphthoic acid <-> H2O + NADP+ + 6-Hydroxy-2-naphthoic acid
- H+ + NADPH + O2 + 2-Naphthalenesulfonic acid <-> H2O + NADP+ + 2-Naphthol-6-sulfonic acid
- H+ + NADPH + O2 + 1-Naphthalenesulfonic acid <-> Unknown + H2O + NADP+
- trans-Cinnamate + CYP73A1 <-> Enzyme-ligand complex
- 2-Naphthoic acid + CYP73A1 <-> Enzyme-ligand complex
- 2-Hydroxy-1-naphthoic acid + CYP73A1 <-> Enzyme-inhibitor complex
- 1-Hydroxy-2-naphthoate + CYP73A1 <-> Enzyme-inhibitor complex
- CYP73A1 + 3-Hydroxy-2-naphthoic acid <-> Enzyme-inhibitor complex
- CYP73A1 + Indole-2-carboxylic acid <-> Enzyme-inhibitor complex
- 2-Naphthalenesulfonic acid + CYP73A1 <-> Enzyme-ligand complex
- CYP73A1 + 1-Methyl-2-naphthoic acid <-> Enzyme-inhibitor complex
- 1-Naphthalenesulfonic acid + CYP73A1 <-> Enzyme-ligand complex
- 2-Naphthaldehyde + CYP73A1 <-> Enzyme-inhibitor complex
- 1-Naphthoic acid + CYP73A1 <-> Enzyme-inhibitor complex
- 2-Quinolinecarboxylic acid + CYP73A1 <-> Enzyme-inhibitor complex
- Indole-3-carboxylic acid + CYP73A1 <-> Enzyme-inhibitor complex
- 2-Methylnaphthalene + CYP73A1 <-> Enzyme-inhibitor complex